A compound

Properties
- Formula: C12H19NO
- Exact mass: 193.1467
- Mol weight: 193.29

Reactions
- this compound + Pyruvate <=> (2E,5S,6E,8E,10E)-5-Hydroxydodeca-2,6,8,10-tetraenal + L-Alanine (R12343, EC 2.6.1.115)

This compound is (2E,5S,6E,8E,10E)-1-Aminododeca-2,6,8,10-tetraen-5-ol.
KEGG compound C22091

Cross-references
- PubChem: 384585149
